Plscr1 (MGI:MGI:893575)
GO-CAM causal activity model. Organism: Mus musculus.

Annotated activities:
- Plscr1 acts causally upstream of or within positive regulation of intrinsic apoptotic signaling pathway in response to DNA damage [PMID 12509439]
- Plscr1 acts causally upstream of or within negative regulation of protein binding [PMID 16611984]
- Plscr1 acts causally upstream of or within positive regulation of apoptotic process [PMID 16611984]
- Plscr1 acts causally upstream of or within phosphatidylserine exposure on apoptotic cell surface [PMID 12509439]
- Plscr1 acts causally upstream of or within myeloid cell differentiation [PMID 15328404]